One subsystem of iECP_1309, a genome-scale metabolic model of Escherichia coli 536: 8 reactions and 10 genes.

1. Isocitrate lyase, EC 4.1.3.1
   Isocitrate => Glyoxylate + Succinate  (cytosol)
   Genes: ECP_4225
   Rhea 13248, 13245; KEGG R00479; MetaNetX MNXR100789

2. Malate synthase, EC 2.3.3.9
   Acetyl-CoA + Glyoxylate + H2O => CoA + H+ + L-Malate  (cytosol)
   Genes: ECP_4224 or ECP_3053
   Rhea 18181, 18182; KEGG R00472; MetaNetX MNXR101347

3. Malic enzyme (NAD), EC 1.1.1.38, 1.1.1.39
   L-Malate + NAD+ => CO2 + NADH + Pyruvate  (cytosol)
   Genes: ECP_1481
   Rhea 12655, 12654; KEGG R00214; MetaNetX MNXR101446

4. Malic enzyme (NADP), EC 1.1.1.40
   L-Malate + NADP+ => CO2 + NADPH + Pyruvate  (cytosol)
   Genes: ECP_2475
   Rhea 18255, 18256; KEGG R00216; MetaNetX MNXR101443

5. Inorganic diphosphatase, EC 3.6.1.1
   H2O + Diphosphate => H+ + 2 Phosphate  (cytosol)
   Genes: ECP_2726 or ECP_4476 or ECP_2504
   Rhea 24577, 24576; KEGG R00004; MetaNetX MNXR100808

6. Inorganic triphosphatase, EC 3.6.1.25
   H2O + Inorganic triphosphate => H+ + Phosphate + Diphosphate  (cytosol)
   Genes: ECP_2504 or ECP_2726
   Rhea 14158, 14160; KEGG R00138; MetaNetX MNXR103069

7. Phosphoenolpyruvate carboxylase, EC 4.1.1.31
   CO2 + H2O + Phosphoenolpyruvate => H+ + Oxaloacetate + Phosphate  (cytosol)
   Genes: ECP_4169
   Rhea 23073, 23072; KEGG R00345; MetaNetX MNXR103096

8. Phosphoenolpyruvate carboxykinase, EC 4.1.1.49
   ATP + Oxaloacetate => ADP + CO2 + Phosphoenolpyruvate  (cytosol)
   Genes: ECP_3489
   Rhea 18620, 18618; KEGG R00341; MetaNetX MNXR103099

Subsystem: Anaplerotic Reactions